Pathway figure: Pathway of eukaryotic translation initiation
Paper: Quantitative studies of mRNA recruitment to the eukaryotic ribosome. Christopher S. Fraser. Biochimie. ;114:58-71. PMC4458453, F1
Automatic matches of the figure's words to Homo sapiens gene names (unchecked): ELF1, EIF1, ELF3

Caption: Pathway of eukaryotic translation initiation. In the first step of initiation (step 1), a mRNA is recruited to the 40S subunit. The eIF4F complex (eIF4E, eIF4A, and eIF4G) specifically binds to the m7G cap structure located on the 5′ end of the mRNA. Although not shown, an interaction between PABP, the poly(A) tail and eIF4F can also occur. The eIF4F bound mRNA is recruited to the 43S PIC by virtue of numerous interactions between initiation components described in the text. In the second step of initiation (step 2), the 40S subunit scans along the 5′ UTR in a 5′ to 3′ direction. Codons are continuously sampled by the initiator tRNA anticodon until one is selected (shown here as an AUG). In the final step of initiation (step 3), two GTP hydrolysis steps occur, resulting in the recruitment of the 60S subunit and initiation factor release. The newly formed 80S ribosome then enters the elongation cycle.
